HNRNPA1 (heterogeneous nuclear ribonucleoprotein A1)
Signalling relations curated in SPIKE. Organism: Homo sapiens.

Member of: capped, methylated pre-mRNP:CBC complex (complex); Spliceosomal E Complex (complex); Spliceosomal active C complex with lariat containi (complex)
Downstream: HNRNPA1 activates (+) MIR18A [Guil 2007, PMID 17558416] [Gregory 2004, PMID 15531877]
Interacts with: HNRNPK [PMID 17643375]; RIPK3 (Y2H) [PMID 14743216, 17145710]; YWHAZ [PMID 15161933]; SF3A2 [PMID 17332742]; PRRC2A (IP) [PMID 14667819, 16713569]; ACTB (Y2H) [PMID 17145710]; RPL21 (IP) [PMID 16169070]; TOP1 (Y2H) [PMID 17145710]; FEN1 (IP) [PMID 16189514]; DHRS2 (Y2H) [PMID 17145710]; MPRIP [PMID 14743216]; H2AX (IP) [PMID 20000738]; XRN1 (Y2H) [PMID 15231747]; EIF4A3 (Y2H) [PMID 17145710]; ABHD16A (IP) [PMID 14667819, 16189514]; GRB2 (Y2H) [PMID 17145710]; MAP3K14 (Y2H) [PMID 14743216, 17145710]; PHYHIP (IP) [PMID 16169070]; MAP4K4 [PMID 14743216]